Scnm1 (MGI:MGI:1341284)
GO-CAM causal activity model. Organism: Mus musculus.

Annotated activities:
- Scnm1 acts causally upstream of or within RNA splicing [mutant phenotype: PMID 12920299]
Other statements:
- Scnm1 (located in nucleus) [direct assay: PMID 12920299]